MIBiG BGC0000531: mutacin I

Organism: Streptococcus mutans (NCBI taxon 1309)
Biosynthetic class: ribosomal, RiPP (RiPP type Lanthipeptide)
Locus: AF238860.1
Annotation: completeness unknown, quality questionable.

Compounds
- mutacin I

Genes, in cluster order
- mutR (AAG48563.1; 289 aa, + strand): MutR. predicted role: biosynthetic, additional; domains TIGR01716
- mutA (AAG48564.1; 65 aa, + strand): MutA precursor. predicted role: biosynthetic, additional; domains Gallidermin
- mutA_ (AAG48565.1; 64 aa, + strand): MutA'. predicted role: biosynthetic, additional; domains TIGR03731
- mutB (AAG48566.1; 990 aa, + strand): MutB. predicted role: biosynthetic; domains Lant_dehydr_N, Lanthipeptide_LanB_RRE, Lant_dehydr_C
- mutC (AAG48567.1; 425 aa, + strand): MutC. predicted role: biosynthetic; domains LANC_like
- mutD (AAG48568.1; 188 aa, + strand): MutD. predicted role: biosynthetic, additional; domains Flavoprotein
- mutP (AAG48569.1; 447 aa, + strand): MutP. predicted role: biosynthetic, additional; domains Peptidase_S8
- mutT (AAG48570.1; 167 aa, + strand): MutT

References: PMID 10919773